RNF167 (ring finger protein 167)
Homo sapiens, UbiBrowser, known E3 ligase substrates

E3 family: RING

Substrates (3):
- CASTOR1 (cytosolic arginine sensor for mTORC1 subunit 1): RNF167 activates mTORC1 and promotes tumorigenesis by targeting CASTOR1 for ubiquitination and degradation; PMID 33594058
- SESN2 (sestrin 2): SESN2_HUMAN: Ubiquitinated at Lys-175 by RNF167 via 'Lys-63'-linked polyubiquitination; PMID 35114100
- SLC67A1 (solute carrier family 67 member 1): PMID 16314844
